MNXR161668: Phospholipid: diacylglycerol acyltransferase (14:0/20:5(5Z,8Z,11Z,14Z,17Z)/16:1(9Z))

Reaction: 1,2-Diacyl-sn-glycerol(14:0/20:5(5Z,8Z,11Z,14Z,17Z)) + Phosphatidylethanolamine(16:0/16:1(9Z)) = Triacylglycerol (14:0/20:5(5Z,8Z,11Z,14Z,17Z)/16:1(9Z)) + 1-hexadecanoyl-sn-glycero-3-phosphoethanolamine
Not balanced or not checked.
Compounds:
- 1,2-Diacyl-sn-glycerol(14:0/20:5(5Z,8Z,11Z,14Z,17Z)) (MNXM1091508; biggM:12dgr140205n3)
- Phosphatidylethanolamine(16:0/16:1(9Z)) (MNXM1093846; biggM:pe1601619Z)
- Triacylglycerol (14:0/20:5(5Z,8Z,11Z,14Z,17Z)/16:1(9Z)) (MNXM1094164; biggM:tag140205n31619Z)
- 1-hexadecanoyl-sn-glycero-3-phosphoethanolamine (MNXM32511; chebi:73004), C21H44NO7P, charge 0, SMILES CCCCCCCCCCCCCCCC(=O)OC[C@@H](O)COP(=O)([O-])OCC[NH3+]

The same reaction in each source database:
- BiGG PLDAGAT_MYRS_EPA_HDE_PE_10_c (Phospholipid: diacylglycerol acyltransferase (14:0/20:5(5Z,8Z,11Z,14Z,17Z)/16:1(9Z))): 1-Acyl-sn-glycero-3-phosphoethanolamine (n-C16:0) + Triacylglycerol (14:0/20:5(5Z,8Z,11Z,14Z,17Z)/16:1(9Z)) = 1,2-Diacyl-sn-glycerol(14:0/20:5(5Z,8Z,11Z,14Z,17Z)) + Phosphatidylethanolamine(16:0/16:1(9Z))
